# ZFHX2 (zinc finger homeobox 2)

Organism: Homo sapiens
Source: CollecTRI2
Regulator class: DNA-binding transcription factor
Content: signed links from curated resources and from text mining of abstracts (ExTRI2); counts in brackets are statements of an increase or a decrease

Repressed targets (1):
- PSEN1 (presenilin 1): NTNU Curated; PMID 17489097
